Class: enzyme

Members:
- tyrosine kinase non receptor 1: TNK1 (tyrosine kinase non receptor 1)
- tyrosine kinase non receptor 2: TNK2 (tyrosine kinase non receptor 2)

Target family: Ack family